An enzyme

This enzyme is Transferred to 2.4.1.336 and 2.4.1.337.
EC 2.4.1.157
Class: Transferases > Glycosyltransferases > Hexosyltransferases

[Comment]
- Transferred entry: 1,2-diacylglycerol 3-glucosyltransferase. Now classified as EC 2.4.1.336, monoglucosyldiacylglycerol synthase, and EC 2.4.1.337, 1,2-diacylglycerol 3-alpha-glucosyltransferase

[History]
- EC 2.4.1.157 created 1986, deleted 2015
